A compound

Properties
  Formula: C3H8O2
  Exact mass: 76.0524
  Mol weight: 76.09

Reactions
  this compound + NAD+ <=> (S)-Lactaldehyde + NADH + H+ (R02257, EC 1.1.1.77)
  this compound + NADP+ <=> (S)-Lactaldehyde + NADPH + H+ (R02259, EC 1.1.1.55)
  this compound <=> Propanal + H2O (R02376, EC 4.2.1.28)
  this compound + NADP+ <=> Lactaldehyde + NADPH + H+ (R02577, EC 1.1.1.21)
  this compound + NAD+ <=> Hydroxyacetone + NADH + H+ (R10717, EC 1.1.1.6)

Pathways
  Propanoate metabolism (map00640)
  Metabolic pathways (map01100)

The compound described above: Propane-1,2-diol
KEGG compound C00583
Also called: 1,2-Propanediol; Propylene glycol

Comment
  Same as: D00078

Cross-references
  CAS: 57-55-6
  PubChem: 3862
  KNApSAcK: C00007410
  NIKKAJI: J1.918F
